decaprenylphospho-beta-D-erythro-pentofuranosid-2-ulose 2-reductase
KEGG ortholog K16652
Symbol: dprE2
EC: 1.1.1.333

[Functional classification]
- KEGG Orthology (KO) > Not Included in Pathway or Brite > Unclassified: metabolism > Enzymes with EC numbers
- Enzymes > 1. Oxidoreductases > 1.1  Acting on the CH-OH group of donors > 1.1.1  With NAD+ or NADP+ as acceptor > 1.1.1.333  decaprenylphospho-beta-D-erythro-pentofuranosid-2-ulose 2-reductase

[Genes in model organisms]
- Mycobacterium tuberculosis H37Rv: dprE2

[Cross-references]
- COG: COG1028

[References]
- Trefzer C et al. Benzothiazinones are suicide inhibitors of mycobacterial decaprenylphosphoryl-beta-D-ribofuranose 2'-oxidase DprE1. J Am Chem Soc 134:912-5 (2012) doi:10.1021/ja211042r
